Regulon: ARF2 regulon
Species: Arabidopsis thaliana
Database: ATRM (Arabidopsis Transcriptional Regulatory Map)
Regulator gene: AT5G62000, auxin response factor 2

Activated targets (5):
- ACS2 (AT1G01480), 1-amino-cyclopropane-1-carboxylate synthase 2: PMID 15960614
- IAA13 (AT2G33310), auxin-induced protein 13: PMID 18596113
- ACS6 (AT4G11280), 1-aminocyclopropane-1-carboxylic acid (acc) synthase 6: PMID 15960614
- ACS8 (AT4G37770), 1-amino-cyclopropane-1-carboxylate synthase 8: PMID 15960614
- IAA28 (AT5G25890), indole-3-acetic acid inducible 28: PMID 18596113

Repressed targets (1):
- ANT (AT4G37750), Integrase-type DNA-binding superfamily protein: PMID 19542297
